# The Putative Trichomonas Porin-2 (T-Porin-2) Family (TC 1.B.91)

Transporter Classification Database family. Class 1: Channels/Pores; subclass 1.B: β-Barrel Porins.

The Putative Trichomonas Porin-2 (T-Porin-2) Family This family of putative porins is believed to be present in hydrogenosomes of Tritrichomonas species (Rada et al. 2011). The protein from T. vaginalis is predicted to have 270 aas and 15 transmembrane β-strands.